Organism: Homo sapiens
Source: TRRUST v2
Content: regulatory links found by sentence-based text mining and checked by hand

Activated targets (7):
- AHRR (aryl hydrocarbon receptor repressor): PMID 18848529
- CCNG2 (cyclin G2): PMID 22596188
- CYP1B1 (cytochrome P450 family 1 subfamily B member 1): PMID 16115918, 19287966, 12376470, 19376845, 21742528, 24299737
- IL6 (interleukin 6): PMID 20511231, 18483242, 23349129
- PCNA (proliferating cell nuclear antigen): PMID 12417031
- RFC3 (replication factor C subunit 3): PMID 12417031
- UGT1A1 (UDP glucuronosyltransferase family 1 member A1): PMID 18172616

Repressed targets (1):
- CA9 (carbonic anhydrase 9): PMID 19154183

Targets reported both ways (1):
- CYP1A1 (cytochrome P450 family 1 subfamily A member 1): PMID 12213390, 9865727, 17012224, 10359656, 12376470, 15325265, 19376845, 21357676, 24639079, 8631128, 9698073

Targets, direction not stated (13):
- FOS (Fos proto-oncogene, AP-1 transcription factor subunit): PMID 10478842
- CYP2B6 (cytochrome P450 family 2 subfamily B member 6): PMID 19928584
- UGT1A6 (UDP glucuronosyltransferase family 1 member A6): PMID 9466822
- CYP1A2 (cytochrome P450 family 1 subfamily A member 2): PMID 21357676
- IL1B (interleukin 1 beta): PMID 23349129
- ARNT (aryl hydrocarbon receptor nuclear translocator): PMID 19255421, 8631989
- MYC (MYC proto-oncogene, bHLH transcription factor): PMID 11114727, 16091746
- BRCA1 (BRCA1 DNA repair associated): PMID 18259752
- ABCG2 (ATP binding cassette subfamily G member 2 (JR blood group)): PMID 20460431
- MFSD2A (MFSD2 lysolipid transporter A, lysophospholipid): PMID 21736709
- IL13 (interleukin 13): PMID 22981205
- MT2A (metallothionein 2A): PMID 23994556
- CCND1 (cyclin D1): PMID 24380854

Transcription factor: AHR (aryl hydrocarbon receptor)
